# Glycerol-3-phosphate dehydrogenase [NAD+], cytoplasmic (gene GPD1, UniProt Q5EA88, BMDBP00931) (part 38 of 47)

Organism: Bos taurus

## Pathways
De Novo Triacylglycerol Biosynthesis TG(20:5(5Z,8Z,11Z,14Z,17Z)/22:0/22:5(7Z,10Z,13Z,16Z,19Z)) (SMP0076946); De Novo Triacylglycerol Biosynthesis TG(20:5(5Z,8Z,11Z,14Z,17Z)/22:0/22:6(4Z,7Z,10Z,13Z,16Z,19Z)) (SMP0076947); De Novo Triacylglycerol Biosynthesis TG(20:5(5Z,8Z,11Z,14Z,17Z)/22:0/24:0) (SMP0076948); De Novo Triacylglycerol Biosynthesis TG(20:5(5Z,8Z,11Z,14Z,17Z)/22:0/24:1(15Z)) (SMP0076949); De Novo Triacylglycerol Biosynthesis TG(20:5(5Z,8Z,11Z,14Z,17Z)/22:1(13Z)/22:1(13Z)) (SMP0076950); De Novo Triacylglycerol Biosynthesis TG(20:5(5Z,8Z,11Z,14Z,17Z)/22:1(13Z)/22:2(13Z,16Z)) (SMP0076951); De Novo Triacylglycerol Biosynthesis TG(20:5(5Z,8Z,11Z,14Z,17Z)/22:1(13Z)/22:4(7Z,10Z,13Z,16Z)) (SMP0076952); De Novo Triacylglycerol Biosynthesis TG(20:5(5Z,8Z,11Z,14Z,17Z)/22:1(13Z)/22:5(4Z,7Z,10Z,13Z,16Z)) (SMP0076953); De Novo Triacylglycerol Biosynthesis TG(20:5(5Z,8Z,11Z,14Z,17Z)/22:1(13Z)/22:5(7Z,10Z,13Z,16Z,19Z)) (SMP0076954); De Novo Triacylglycerol Biosynthesis TG(20:5(5Z,8Z,11Z,14Z,17Z)/22:1(13Z)/22:6(4Z,7Z,10Z,13Z,16Z,19Z)) (SMP0076955); De Novo Triacylglycerol Biosynthesis TG(20:5(5Z,8Z,11Z,14Z,17Z)/22:1(13Z)/24:0) (SMP0076956); De Novo Triacylglycerol Biosynthesis TG(20:5(5Z,8Z,11Z,14Z,17Z)/22:1(13Z)/24:1(15Z)) (SMP0076957); De Novo Triacylglycerol Biosynthesis TG(20:5(5Z,8Z,11Z,14Z,17Z)/22:2(13Z,16Z)/22:2(13Z,16Z)) (SMP0076958); De Novo Triacylglycerol Biosynthesis TG(20:5(5Z,8Z,11Z,14Z,17Z)/22:2(13Z,16Z)/22:4(7Z,10Z,13Z,16Z)) (SMP0076959); De Novo Triacylglycerol Biosynthesis TG(20:5(5Z,8Z,11Z,14Z,17Z)/22:2(13Z,16Z)/22:5(4Z,7Z,10Z,13Z,16Z)) (SMP0076960); De Novo Triacylglycerol Biosynthesis TG(20:5(5Z,8Z,11Z,14Z,17Z)/22:2(13Z,16Z)/22:5(7Z,10Z,13Z,16Z,19Z)) (SMP0076961); De Novo Triacylglycerol Biosynthesis TG(20:5(5Z,8Z,11Z,14Z,17Z)/22:2(13Z,16Z)/22:6(4Z,7Z,10Z,13Z,16Z,19Z)) (SMP0076962); De Novo Triacylglycerol Biosynthesis TG(20:5(5Z,8Z,11Z,14Z,17Z)/22:2(13Z,16Z)/24:0) (SMP0076963); De Novo Triacylglycerol Biosynthesis TG(20:5(5Z,8Z,11Z,14Z,17Z)/22:2(13Z,16Z)/24:1(15Z)) (SMP0076964); De Novo Triacylglycerol Biosynthesis TG(20:5(5Z,8Z,11Z,14Z,17Z)/22:4(7Z,10Z,13Z,16Z)/22:4(7Z,10Z,13Z,16Z)) (SMP0076965); De Novo Triacylglycerol Biosynthesis TG(20:5(5Z,8Z,11Z,14Z,17Z)/22:4(7Z,10Z,13Z,16Z)/22:5(4Z,7Z,10Z,13Z,16Z)) (SMP0076966); De Novo Triacylglycerol Biosynthesis TG(20:5(5Z,8Z,11Z,14Z,17Z)/22:4(7Z,10Z,13Z,16Z)/22:5(7Z,10Z,13Z,16Z,19Z)) (SMP0076967); De Novo Triacylglycerol Biosynthesis TG(20:5(5Z,8Z,11Z,14Z,17Z)/22:4(7Z,10Z,13Z,16Z)/22:6(4Z,7Z,10Z,13Z,16Z,19Z)) (SMP0076968); De Novo Triacylglycerol Biosynthesis TG(20:5(5Z,8Z,11Z,14Z,17Z)/22:4(7Z,10Z,13Z,16Z)/24:0) (SMP0076969); De Novo Triacylglycerol Biosynthesis TG(20:5(5Z,8Z,11Z,14Z,17Z)/22:4(7Z,10Z,13Z,16Z)/24:1(15Z)) (SMP0076970); De Novo Triacylglycerol Biosynthesis TG(20:5(5Z,8Z,11Z,14Z,17Z)/22:5(4Z,7Z,10Z,13Z,16Z)/22:5(4Z,7Z,10Z,13Z,16Z)) (SMP0076971); De Novo Triacylglycerol Biosynthesis TG(20:5(5Z,8Z,11Z,14Z,17Z)/22:5(4Z,7Z,10Z,13Z,16Z)/22:5(7Z,10Z,13Z,16Z,19Z)) (SMP0076972); De Novo Triacylglycerol Biosynthesis TG(20:5(5Z,8Z,11Z,14Z,17Z)/22:5(4Z,7Z,10Z,13Z,16Z)/22:6(4Z,7Z,10Z,13Z,16Z,19Z)) (SMP0076973); De Novo Triacylglycerol Biosynthesis TG(20:5(5Z,8Z,11Z,14Z,17Z)/22:5(4Z,7Z,10Z,13Z,16Z)/24:0) (SMP0076974); De Novo Triacylglycerol Biosynthesis TG(20:5(5Z,8Z,11Z,14Z,17Z)/22:5(4Z,7Z,10Z,13Z,16Z)/24:1(15Z)) (SMP0076975); De Novo Triacylglycerol Biosynthesis TG(20:5(5Z,8Z,11Z,14Z,17Z)/22:5(7Z,10Z,13Z,16Z,19Z)/22:5(7Z,10Z,13Z,16Z,19Z)) (SMP0076976); De Novo Triacylglycerol Biosynthesis TG(20:5(5Z,8Z,11Z,14Z,17Z)/22:5(7Z,10Z,13Z,16Z,19Z)/22:6(4Z,7Z,10Z,13Z,16Z,19Z)) (SMP0076977); De Novo Triacylglycerol Biosynthesis TG(20:5(5Z,8Z,11Z,14Z,17Z)/22:5(7Z,10Z,13Z,16Z,19Z)/24:0) (SMP0076978); De Novo Triacylglycerol Biosynthesis TG(20:5(5Z,8Z,11Z,14Z,17Z)/22:5(7Z,10Z,13Z,16Z,19Z)/24:1(15Z)) (SMP0076979); De Novo Triacylglycerol Biosynthesis TG(20:5(5Z,8Z,11Z,14Z,17Z)/22:6(4Z,7Z,10Z,13Z,16Z,19Z)/22:6(4Z,7Z,10Z,13Z,16Z,19Z)) (SMP0076980); De Novo Triacylglycerol Biosynthesis TG(20:5(5Z,8Z,11Z,14Z,17Z)/22:6(4Z,7Z,10Z,13Z,16Z,19Z)/24:0) (SMP0076981); De Novo Triacylglycerol Biosynthesis TG(20:5(5Z,8Z,11Z,14Z,17Z)/22:6(4Z,7Z,10Z,13Z,16Z,19Z)/24:1(15Z)) (SMP0076982); De Novo Triacylglycerol Biosynthesis TG(20:5(5Z,8Z,11Z,14Z,17Z)/24:0/24:0) (SMP0076983); De Novo Triacylglycerol Biosynthesis TG(20:5(5Z,8Z,11Z,14Z,17Z)/24:0/24:1(15Z)) (SMP0076984); De Novo Triacylglycerol Biosynthesis TG(20:5(5Z,8Z,11Z,14Z,17Z)/24:1(15Z)/24:1(15Z)) (SMP0076985); De Novo Triacylglycerol Biosynthesis TG(21:0/10:0/10:0) (SMP0108335); De Novo Triacylglycerol Biosynthesis TG(21:0/10:0/12:0) (SMP0108363); De Novo Triacylglycerol Biosynthesis TG(21:0/10:0/13:0) (SMP0108339); De Novo Triacylglycerol Biosynthesis TG(21:0/10:0/17:0) (SMP0108349); De Novo Triacylglycerol Biosynthesis TG(21:0/10:0/18:0) (SMP0108337); De Novo Triacylglycerol Biosynthesis TG(21:0/10:0/22:0) (SMP0108367); De Novo Triacylglycerol Biosynthesis TG(21:0/12:0/12:0) (SMP0108361); De Novo Triacylglycerol Biosynthesis TG(21:0/12:0/13:0) (SMP0108351); De Novo Triacylglycerol Biosynthesis TG(21:0/12:0/14:0) (SMP0108344); De Novo Triacylglycerol Biosynthesis TG(21:0/12:0/15:0) (SMP0108371); De Novo Triacylglycerol Biosynthesis TG(21:0/12:0/16:0) (SMP0108383); De Novo Triacylglycerol Biosynthesis TG(21:0/12:0/18:0) (SMP0108387); De Novo Triacylglycerol Biosynthesis TG(21:0/12:0/22:0) (SMP0108366); De Novo Triacylglycerol Biosynthesis TG(21:0/12:0/a-13:0) (SMP0109437); De Novo Triacylglycerol Biosynthesis TG(21:0/12:0/a-15:0) (SMP0109438); De Novo Triacylglycerol Biosynthesis TG(21:0/12:0/a-17:0) (SMP0109439); De Novo Triacylglycerol Biosynthesis TG(21:0/12:0/a-21:0) (SMP0109440); De Novo Triacylglycerol Biosynthesis TG(21:0/12:0/a-25:0) (SMP0109441); De Novo Triacylglycerol Biosynthesis TG(21:0/12:0/i-12:0) (SMP0109442); De Novo Triacylglycerol Biosynthesis TG(21:0/12:0/i-13:0) (SMP0109443); De Novo Triacylglycerol Biosynthesis TG(21:0/12:0/i-14:0) (SMP0109444); De Novo Triacylglycerol Biosynthesis TG(21:0/12:0/i-15:0) (SMP0109445); De Novo Triacylglycerol Biosynthesis TG(21:0/12:0/i-16:0) (SMP0109446); De Novo Triacylglycerol Biosynthesis TG(21:0/12:0/i-17:0) (SMP0109447); De Novo Triacylglycerol Biosynthesis TG(21:0/12:0/i-18:0) (SMP0109448); De Novo Triacylglycerol Biosynthesis TG(21:0/12:0/i-19:0) (SMP0109449); De Novo Triacylglycerol Biosynthesis TG(21:0/12:0/i-20:0) (SMP0109450); De Novo Triacylglycerol Biosynthesis TG(21:0/12:0/i-21:0) (SMP0109451); De Novo Triacylglycerol Biosynthesis TG(21:0/12:0/i-22:0) (SMP0109452); De Novo Triacylglycerol Biosynthesis TG(21:0/12:0/i-24:0) (SMP0109453); De Novo Triacylglycerol Biosynthesis TG(21:0/13:0/13:0) (SMP0108368); De Novo Triacylglycerol Biosynthesis TG(21:0/13:0/16:0) (SMP0108380); De Novo Triacylglycerol Biosynthesis TG(21:0/13:0/17:0) (SMP0108345); De Novo Triacylglycerol Biosynthesis TG(21:0/13:0/18:0) (SMP0108341); De Novo Triacylglycerol Biosynthesis TG(21:0/13:0/22:0) (SMP0108388); De Novo Triacylglycerol Biosynthesis TG(21:0/13:0/a-13:0) (SMP0109454); De Novo Triacylglycerol Biosynthesis TG(21:0/13:0/a-15:0) (SMP0109455); De Novo Triacylglycerol Biosynthesis TG(21:0/13:0/a-17:0) (SMP0109456); De Novo Triacylglycerol Biosynthesis TG(21:0/13:0/a-21:0) (SMP0109457); De Novo Triacylglycerol Biosynthesis TG(21:0/13:0/a-25:0) (SMP0109458); De Novo Triacylglycerol Biosynthesis TG(21:0/13:0/i-12:0) (SMP0109459); De Novo Triacylglycerol Biosynthesis TG(21:0/13:0/i-13:0) (SMP0109460); De Novo Triacylglycerol Biosynthesis TG(21:0/13:0/i-14:0) (SMP0109461); De Novo Triacylglycerol Biosynthesis TG(21:0/13:0/i-15:0) (SMP0109462); De Novo Triacylglycerol Biosynthesis TG(21:0/13:0/i-16:0) (SMP0109463); De Novo Triacylglycerol Biosynthesis TG(21:0/13:0/i-17:0) (SMP0109464); De Novo Triacylglycerol Biosynthesis TG(21:0/13:0/i-18:0) (SMP0109465); De Novo Triacylglycerol Biosynthesis TG(21:0/13:0/i-19:0) (SMP0109466); De Novo Triacylglycerol Biosynthesis TG(21:0/13:0/i-20:0) (SMP0109467); De Novo Triacylglycerol Biosynthesis TG(21:0/13:0/i-21:0) (SMP0109468); De Novo Triacylglycerol Biosynthesis TG(21:0/13:0/i-22:0) (SMP0109469); De Novo Triacylglycerol Biosynthesis TG(21:0/13:0/i-24:0) (SMP0109470); De Novo Triacylglycerol Biosynthesis TG(21:0/14:0/10:0) (SMP0108347); De Novo Triacylglycerol Biosynthesis TG(21:0/14:0/13:0) (SMP0108342); De Novo Triacylglycerol Biosynthesis TG(21:0/14:0/14:0) (SMP0108338); De Novo Triacylglycerol Biosynthesis TG(21:0/14:0/16:0) (SMP0108346); De Novo Triacylglycerol Biosynthesis TG(21:0/14:0/17:0) (SMP0108352); De Novo Triacylglycerol Biosynthesis TG(21:0/14:0/18:0) (SMP0108386); De Novo Triacylglycerol Biosynthesis TG(21:0/14:0/22:0) (SMP0108334); De Novo Triacylglycerol Biosynthesis TG(21:0/14:0/8:0) (SMP0108365); De Novo Triacylglycerol Biosynthesis TG(21:0/14:0/a-13:0) (SMP0109471); De Novo Triacylglycerol Biosynthesis TG(21:0/14:0/a-15:0) (SMP0109472); De Novo Triacylglycerol Biosynthesis TG(21:0/14:0/a-17:0) (SMP0109473); De Novo Triacylglycerol Biosynthesis TG(21:0/14:0/a-21:0) (SMP0109474); De Novo Triacylglycerol Biosynthesis TG(21:0/14:0/a-25:0) (SMP0109475); De Novo Triacylglycerol Biosynthesis TG(21:0/14:0/i-12:0) (SMP0109476); De Novo Triacylglycerol Biosynthesis TG(21:0/14:0/i-13:0) (SMP0109477); De Novo Triacylglycerol Biosynthesis TG(21:0/14:0/i-14:0) (SMP0109478); De Novo Triacylglycerol Biosynthesis TG(21:0/14:0/i-15:0) (SMP0109479); De Novo Triacylglycerol Biosynthesis TG(21:0/14:0/i-16:0) (SMP0109480); De Novo Triacylglycerol Biosynthesis TG(21:0/14:0/i-17:0) (SMP0109481); De Novo Triacylglycerol Biosynthesis TG(21:0/14:0/i-18:0) (SMP0109482); De Novo Triacylglycerol Biosynthesis TG(21:0/14:0/i-19:0) (SMP0109483); De Novo Triacylglycerol Biosynthesis TG(21:0/14:0/i-20:0) (SMP0109484); De Novo Triacylglycerol Biosynthesis TG(21:0/14:0/i-21:0) (SMP0109485); De Novo Triacylglycerol Biosynthesis TG(21:0/14:0/i-22:0) (SMP0109486); De Novo Triacylglycerol Biosynthesis TG(21:0/14:0/i-24:0) (SMP0109487); De Novo Triacylglycerol Biosynthesis TG(21:0/15:0/10:0) (SMP0108372); De Novo Triacylglycerol Biosynthesis TG(21:0/15:0/13:0) (SMP0108358); De Novo Triacylglycerol Biosynthesis TG(21:0/15:0/14:0) (SMP0108375); De Novo Triacylglycerol Biosynthesis TG(21:0/15:0/15:0) (SMP0108348); De Novo Triacylglycerol Biosynthesis TG(21:0/15:0/17:0) (SMP0108384); De Novo Triacylglycerol Biosynthesis TG(21:0/15:0/18:0) (SMP0108369); De Novo Triacylglycerol Biosynthesis TG(21:0/15:0/22:0) (SMP0108392); De Novo Triacylglycerol Biosynthesis TG(21:0/15:0/8:0) (SMP0108354); De Novo Triacylglycerol Biosynthesis TG(21:0/15:0/a-13:0) (SMP0109488); De Novo Triacylglycerol Biosynthesis TG(21:0/15:0/a-15:0) (SMP0109489); De Novo Triacylglycerol Biosynthesis TG(21:0/15:0/a-17:0) (SMP0109490); De Novo Triacylglycerol Biosynthesis TG(21:0/15:0/a-21:0) (SMP0109491); De Novo Triacylglycerol Biosynthesis TG(21:0/15:0/a-25:0) (SMP0109492); De Novo Triacylglycerol Biosynthesis TG(21:0/15:0/i-12:0) (SMP0109493); De Novo Triacylglycerol Biosynthesis TG(21:0/15:0/i-13:0) (SMP0109494); De Novo Triacylglycerol Biosynthesis TG(21:0/15:0/i-14:0) (SMP0109495); De Novo Triacylglycerol Biosynthesis TG(21:0/15:0/i-15:0) (SMP0109496); De Novo Triacylglycerol Biosynthesis TG(21:0/15:0/i-16:0) (SMP0109497); De Novo Triacylglycerol Biosynthesis TG(21:0/15:0/i-17:0) (SMP0109498); De Novo Triacylglycerol Biosynthesis TG(21:0/15:0/i-18:0) (SMP0109499); De Novo Triacylglycerol Biosynthesis TG(21:0/15:0/i-19:0) (SMP0109500); De Novo Triacylglycerol Biosynthesis TG(21:0/15:0/i-20:0) (SMP0109501); De Novo Triacylglycerol Biosynthesis TG(21:0/15:0/i-21:0) (SMP0109502); De Novo Triacylglycerol Biosynthesis TG(21:0/15:0/i-22:0) (SMP0109503); De Novo Triacylglycerol Biosynthesis TG(21:0/15:0/i-24:0) (SMP0109504); De Novo Triacylglycerol Biosynthesis TG(21:0/16:0/10:0) (SMP0108350); De Novo Triacylglycerol Biosynthesis TG(21:0/16:0/15:0) (SMP0108355); De Novo Triacylglycerol Biosynthesis TG(21:0/16:0/16:0) (SMP0108381); De Novo Triacylglycerol Biosynthesis TG(21:0/16:0/17:0) (SMP0108364); De Novo Triacylglycerol Biosynthesis TG(21:0/16:0/18:0) (SMP0108356); De Novo Triacylglycerol Biosynthesis TG(21:0/16:0/22:0) (SMP0108385); De Novo Triacylglycerol Biosynthesis TG(21:0/16:0/a-13:0) (SMP0109505); De Novo Triacylglycerol Biosynthesis TG(21:0/16:0/a-15:0) (SMP0109506); De Novo Triacylglycerol Biosynthesis TG(21:0/16:0/a-17:0) (SMP0109507); De Novo Triacylglycerol Biosynthesis TG(21:0/16:0/a-21:0) (SMP0109508); De Novo Triacylglycerol Biosynthesis TG(21:0/16:0/a-25:0) (SMP0109509); De Novo Triacylglycerol Biosynthesis TG(21:0/16:0/i-12:0) (SMP0109510); De Novo Triacylglycerol Biosynthesis TG(21:0/16:0/i-13:0) (SMP0109511); De Novo Triacylglycerol Biosynthesis TG(21:0/16:0/i-14:0) (SMP0109512); De Novo Triacylglycerol Biosynthesis TG(21:0/16:0/i-15:0) (SMP0109513); De Novo Triacylglycerol Biosynthesis TG(21:0/16:0/i-16:0) (SMP0109514); De Novo Triacylglycerol Biosynthesis TG(21:0/16:0/i-17:0) (SMP0109515); De Novo Triacylglycerol Biosynthesis TG(21:0/16:0/i-18:0) (SMP0109516); De Novo Triacylglycerol Biosynthesis TG(21:0/16:0/i-19:0) (SMP0109517); De Novo Triacylglycerol Biosynthesis TG(21:0/16:0/i-20:0) (SMP0109518); De Novo Triacylglycerol Biosynthesis TG(21:0/16:0/i-21:0) (SMP0109519); De Novo Triacylglycerol Biosynthesis TG(21:0/16:0/i-22:0) (SMP0109520); De Novo Triacylglycerol Biosynthesis TG(21:0/16:0/i-24:0) (SMP0109521); De Novo Triacylglycerol Biosynthesis TG(21:0/17:0/12:0) (SMP0108376); De Novo Triacylglycerol Biosynthesis TG(21:0/17:0/17:0) (SMP0108393); De Novo Triacylglycerol Biosynthesis TG(21:0/17:0/8:0) (SMP0108377); De Novo Triacylglycerol Biosynthesis TG(21:0/17:0/a-13:0) (SMP0109522); De Novo Triacylglycerol Biosynthesis TG(21:0/17:0/a-15:0) (SMP0109523); De Novo Triacylglycerol Biosynthesis TG(21:0/17:0/a-17:0) (SMP0109524); De Novo Triacylglycerol Biosynthesis TG(21:0/17:0/a-21:0) (SMP0109525); De Novo Triacylglycerol Biosynthesis TG(21:0/17:0/a-25:0) (SMP0109526); De Novo Triacylglycerol Biosynthesis TG(21:0/17:0/i-12:0) (SMP0109527); De Novo Triacylglycerol Biosynthesis TG(21:0/17:0/i-13:0) (SMP0109528); De Novo Triacylglycerol Biosynthesis TG(21:0/17:0/i-14:0) (SMP0109529); De Novo Triacylglycerol Biosynthesis TG(21:0/17:0/i-15:0) (SMP0109530); De Novo Triacylglycerol Biosynthesis TG(21:0/17:0/i-16:0) (SMP0109531); De Novo Triacylglycerol Biosynthesis TG(21:0/17:0/i-17:0) (SMP0109532); De Novo Triacylglycerol Biosynthesis TG(21:0/17:0/i-18:0) (SMP0109533); De Novo Triacylglycerol Biosynthesis TG(21:0/17:0/i-19:0) (SMP0109534); De Novo Triacylglycerol Biosynthesis TG(21:0/17:0/i-20:0) (SMP0109535); De Novo Triacylglycerol Biosynthesis TG(21:0/17:0/i-21:0) (SMP0109536); De Novo Triacylglycerol Biosynthesis TG(21:0/17:0/i-22:0) (SMP0109537); De Novo Triacylglycerol Biosynthesis TG(21:0/17:0/i-24:0) (SMP0109538); De Novo Triacylglycerol Biosynthesis TG(21:0/18:0/17:0) (SMP0108396); De Novo Triacylglycerol Biosynthesis TG(21:0/18:0/18:0) (SMP0108399); De Novo Triacylglycerol Biosynthesis TG(21:0/18:0/a-13:0) (SMP0109539); De Novo Triacylglycerol Biosynthesis TG(21:0/18:0/a-15:0) (SMP0109540); De Novo Triacylglycerol Biosynthesis TG(21:0/18:0/a-17:0) (SMP0109541); De Novo Triacylglycerol Biosynthesis TG(21:0/18:0/a-21:0) (SMP0109542); De Novo Triacylglycerol Biosynthesis TG(21:0/18:0/a-25:0) (SMP0109543); De Novo Triacylglycerol Biosynthesis TG(21:0/18:0/i-12:0) (SMP0109544); De Novo Triacylglycerol Biosynthesis TG(21:0/18:0/i-13:0) (SMP0109545); De Novo Triacylglycerol Biosynthesis TG(21:0/18:0/i-14:0) (SMP0109546); De Novo Triacylglycerol Biosynthesis TG(21:0/18:0/i-15:0) (SMP0109547); De Novo Triacylglycerol Biosynthesis TG(21:0/18:0/i-16:0) (SMP0109548); De Novo Triacylglycerol Biosynthesis TG(21:0/18:0/i-17:0) (SMP0109549); De Novo Triacylglycerol Biosynthesis TG(21:0/18:0/i-18:0) (SMP0109550); De Novo Triacylglycerol Biosynthesis TG(21:0/18:0/i-19:0) (SMP0109551); De Novo Triacylglycerol Biosynthesis TG(21:0/18:0/i-20:0) (SMP0109552); De Novo Triacylglycerol Biosynthesis TG(21:0/18:0/i-21:0) (SMP0109553); De Novo Triacylglycerol Biosynthesis TG(21:0/18:0/i-22:0) (SMP0109554); De Novo Triacylglycerol Biosynthesis TG(21:0/18:0/i-24:0) (SMP0109555); De Novo Triacylglycerol Biosynthesis TG(21:0/21:0/10:0) (SMP0108340); De Novo Triacylglycerol Biosynthesis TG(21:0/21:0/12:0) (SMP0108374); De Novo Triacylglycerol Biosynthesis TG(21:0/21:0/13:0) (SMP0108336); De Novo Triacylglycerol Biosynthesis TG(21:0/21:0/14:0) (SMP0108373); De Novo Triacylglycerol Biosynthesis TG(21:0/21:0/15:0) (SMP0108382); De Novo Triacylglycerol Biosynthesis TG(21:0/21:0/16:0) (SMP0108391); De Novo Triacylglycerol Biosynthesis TG(21:0/21:0/17:0) (SMP0108397); De Novo Triacylglycerol Biosynthesis TG(21:0/21:0/18:0) (SMP0108398); De Novo Triacylglycerol Biosynthesis TG(21:0/21:0/22:0) (SMP0108400); De Novo Triacylglycerol Biosynthesis TG(21:0/21:0/8:0) (SMP0108343); De Novo Triacylglycerol Biosynthesis TG(21:0/21:0/a-13:0) (SMP0109556); De Novo Triacylglycerol Biosynthesis TG(21:0/21:0/a-15:0) (SMP0109557); De Novo Triacylglycerol Biosynthesis TG(21:0/21:0/a-17:0) (SMP0109558); De Novo Triacylglycerol Biosynthesis TG(21:0/21:0/a-21:0) (SMP0109559); De Novo Triacylglycerol Biosynthesis TG(21:0/21:0/a-25:0) (SMP0109560); De Novo Triacylglycerol Biosynthesis TG(21:0/21:0/i-12:0) (SMP0109561); De Novo Triacylglycerol Biosynthesis TG(21:0/21:0/i-13:0) (SMP0109562); De Novo Triacylglycerol Biosynthesis TG(21:0/21:0/i-14:0) (SMP0109563); De Novo Triacylglycerol Biosynthesis TG(21:0/21:0/i-15:0) (SMP0109564); De Novo Triacylglycerol Biosynthesis TG(21:0/21:0/i-16:0) (SMP0109565); De Novo Triacylglycerol Biosynthesis TG(21:0/21:0/i-17:0) (SMP0109566); De Novo Triacylglycerol Biosynthesis TG(21:0/21:0/i-18:0) (SMP0109567); De Novo Triacylglycerol Biosynthesis TG(21:0/21:0/i-19:0) (SMP0109568); De Novo Triacylglycerol Biosynthesis TG(21:0/21:0/i-20:0) (SMP0109569); De Novo Triacylglycerol Biosynthesis TG(21:0/21:0/i-21:0) (SMP0109570); De Novo Triacylglycerol Biosynthesis TG(21:0/21:0/i-22:0) (SMP0109571); De Novo Triacylglycerol Biosynthesis TG(21:0/21:0/i-24:0) (SMP0109572); De Novo Triacylglycerol Biosynthesis TG(21:0/22:0/17:0) (SMP0108395); De Novo Triacylglycerol Biosynthesis TG(21:0/22:0/18:0) (SMP0108394); De Novo Triacylglycerol Biosynthesis TG(21:0/22:0/22:0) (SMP0108401); De Novo Triacylglycerol Biosynthesis TG(21:0/22:0/a-13:0) (SMP0109573); De Novo Triacylglycerol Biosynthesis TG(21:0/22:0/a-15:0) (SMP0109574); De Novo Triacylglycerol Biosynthesis TG(21:0/22:0/a-17:0) (SMP0109575); De Novo Triacylglycerol Biosynthesis TG(21:0/22:0/a-21:0) (SMP0109576); De Novo Triacylglycerol Biosynthesis TG(21:0/22:0/a-25:0) (SMP0109577); De Novo Triacylglycerol Biosynthesis TG(21:0/22:0/i-12:0) (SMP0109578); De Novo Triacylglycerol Biosynthesis TG(21:0/22:0/i-13:0) (SMP0109579); De Novo Triacylglycerol Biosynthesis TG(21:0/22:0/i-14:0) (SMP0109580); De Novo Triacylglycerol Biosynthesis TG(21:0/22:0/i-15:0) (SMP0109581); De Novo Triacylglycerol Biosynthesis TG(21:0/22:0/i-16:0) (SMP0109582); De Novo Triacylglycerol Biosynthesis TG(21:0/22:0/i-17:0) (SMP0109583); De Novo Triacylglycerol Biosynthesis TG(21:0/22:0/i-18:0) (SMP0109584); De Novo Triacylglycerol Biosynthesis TG(21:0/22:0/i-19:0) (SMP0109585); De Novo Triacylglycerol Biosynthesis TG(21:0/22:0/i-20:0) (SMP0109586); De Novo Triacylglycerol Biosynthesis TG(21:0/22:0/i-21:0) (SMP0109587); De Novo Triacylglycerol Biosynthesis TG(21:0/22:0/i-22:0) (SMP0109588); De Novo Triacylglycerol Biosynthesis TG(21:0/22:0/i-24:0) (SMP0109589); De Novo Triacylglycerol Biosynthesis TG(21:0/8:0/10:0) (SMP0108360); De Novo Triacylglycerol Biosynthesis TG(21:0/8:0/12:0) (SMP0108357); De Novo Triacylglycerol Biosynthesis TG(21:0/8:0/13:0) (SMP0108353); De Novo Triacylglycerol Biosynthesis TG(21:0/8:0/16:0) (SMP0108359); De Novo Triacylglycerol Biosynthesis TG(21:0/8:0/18:0) (SMP0108378); De Novo Triacylglycerol Biosynthesis TG(21:0/8:0/22:0) (SMP0108362); De Novo Triacylglycerol Biosynthesis TG(21:0/8:0/8:0) (SMP0108379); De Novo Triacylglycerol Biosynthesis TG(21:0/8:0/a-13:0) (SMP0109590); De Novo Triacylglycerol Biosynthesis TG(21:0/8:0/a-15:0) (SMP0109591); De Novo Triacylglycerol Biosynthesis TG(21:0/8:0/a-17:0) (SMP0109592); De Novo Triacylglycerol Biosynthesis TG(21:0/8:0/a-21:0) (SMP0109593); De Novo Triacylglycerol Biosynthesis TG(21:0/8:0/a-25:0) (SMP0109594); De Novo Triacylglycerol Biosynthesis TG(21:0/8:0/i-12:0) (SMP0109595); De Novo Triacylglycerol Biosynthesis TG(21:0/8:0/i-13:0) (SMP0109596); De Novo Triacylglycerol Biosynthesis TG(21:0/8:0/i-14:0) (SMP0109597); De Novo Triacylglycerol Biosynthesis TG(21:0/8:0/i-15:0) (SMP0109598); De Novo Triacylglycerol Biosynthesis TG(21:0/8:0/i-16:0) (SMP0109599); De Novo Triacylglycerol Biosynthesis TG(21:0/8:0/i-17:0) (SMP0109600); De Novo Triacylglycerol Biosynthesis TG(21:0/8:0/i-18:0) (SMP0109601); De Novo Triacylglycerol Biosynthesis TG(21:0/8:0/i-19:0) (SMP0109602); De Novo Triacylglycerol Biosynthesis TG(21:0/8:0/i-20:0) (SMP0109603); De Novo Triacylglycerol Biosynthesis TG(21:0/8:0/i-21:0) (SMP0109604); De Novo Triacylglycerol Biosynthesis TG(21:0/8:0/i-22:0) (SMP0109605); De Novo Triacylglycerol Biosynthesis TG(21:0/8:0/i-24:0) (SMP0109606); De Novo Triacylglycerol Biosynthesis TG(21:0/a-13:0/a-13:0) (SMP0109607); De Novo Triacylglycerol Biosynthesis TG(21:0/a-13:0/a-15:0) (SMP0109608); De Novo Triacylglycerol Biosynthesis TG(21:0/a-13:0/a-17:0) (SMP0109609); De Novo Triacylglycerol Biosynthesis TG(21:0/a-13:0/a-21:0) (SMP0109610); De Novo Triacylglycerol Biosynthesis TG(21:0/a-13:0/a-25:0) (SMP0109611)